# Irisxanthone
KEGG compound C10067

## Properties
- Formula: C20H20O11
- Exact mass: 436.1006
- Mol weight: 436.36

## Classification
- Lipids > PK  Polyketides > PK13 Aromatic polyketides > PK1306 Dibenzofurans, griseofulvins, dibenzopyrans and xanthones
- Phytochemical compounds > Polyketides > Pyrones > Xanthenes
- Glycosides > C-glycosides

## Cross-references
- CAS: 51419-56-8
- PubChem: 12253
- KNApSAcK: C00002955
- NIKKAJI: J12.954B
